Organism: Homo sapiens

Regulation collected from pathway and interaction resources:
- AR (Androgen receptor) regulates transcription of [this gene product] [HTRIdb; PMID 20610535]
- FOXP3 (Forkhead box protein P3) regulates transcription of [this gene product] [HTRIdb; PMID 20554955]
- Binding partners, no direction known: AMH [HPRD, SPIKE; PMID 8755541, 16713569]; APPBP2 [HPRD, SPIKE; PMID 16189514, 16713569]; ATN1 [HPRD, SPIKE; PMID 16713569]; REN [HPRD, SPIKE; PMID 8901832, 16713569]

Intercellular roles and location: cell surface, ecm, ecm regulator, extracellular, intracellular, receptor, secreted, transmembrane
SIGNOR pathways: Oxytocin signaling

Target: PCSK5
Identifier: Q92824
Protein name: Proprotein convertase subtilisin/kexin type 5